VCL: innate immunity interactions
Curated in InnateDB. Organism: Homo sapiens.

- CDH1 physically interacts with VCL (physical interaction; CDH1 dna). coimmunoprecipitation, epithelial cell, breast adenocarcinoma cell line, PMID 9535896; coimmunoprecipitation, epithelial cell, breast adenocarcinoma cell line, PMID 9405455
- CTNNB1 physically interacts with VCL (physical interaction). coimmunoprecipitation, epithelial cell, breast adenocarcinoma cell line, PMID 9405455
- Complex of 3 interactors (physical interaction). coimmunoprecipitation, epithelial cell, breast adenocarcinoma cell line, PMID 17664339
- EIF4E interacts with VCL (physical association). two hybrid pooling approach, PMID 16189514
- IL7R interacts with VCL (physical association). anti bait coimmunoprecipitation, CD4-positive helper T cell, PMID 20167604
- NME2 interacts with VCL (physical association; VCL dna). chromatin immunoprecipitation assay, epithelial cell of lung, lung adenocarcinoma cell line, PMID 25249619
- VCL interacts with SELE (physical association). coimmunoprecipitation, endothelial cell, umbilical vein endothelial cell line, PMID 8609175